Drug: Efbemalenograstim alfa (USAN/INN)
KEGG drug D11986
Also called: Efbemalenograstim alfa-vuxw; Ryzneuta (TN)

Properties
- Type: Peptide
- Sequence: TPLGPASSLP QSFLLKCLEQ VRKIQGDGAA LQEKLCATYK LCHPEELVLL GHSLGIPWAP LSSCPSQALQ LAGCLSQLHS GLFLYQGLLQ ALEGISPELG PTLDTLQLDV ADFATTIWQQ MEELGMAPAL QPTQGAMPAF ASAFQRRAGG VLVASHLQSF LEVSYRVLRH LAQPGSGGGS GGGGSGGGGS VECPPCPAPP VAGPSVFLFP PKPKDTLMIS RTPEVTCVVV DVSHEDPEVQ FNWYVDGVEV HNAKTKPREE QFNSTFRVVS VLTVVHQDWL NGKEYKCKVS NKGLPASIEK TISKTKGQPR EPQVYTLPPS REEMTKNQVS LTCLVKGFYP SDIAVEWESN GQPENNYKTT PPMLDSDGSF FLYSKLTVDK SRWQQGNVFS CSVMHEALHN YTQKSLSLS PGK (Disulfide bridge: 36-42, 64-74, 193-193', 196-196', 227-287, 333-391, 36'-42', 64'-74', 227'-287', 333'-391')

Efficacy
- Antineutropenic, Granulocyte colony stimulating factor (G-CSF)

Diseases
- Febrile neutropenia

Targets
- CSF3R (GCSFR, CD114)

Pathways of the targets
- Cytokine-cytokine receptor interaction (hsa04060)
- PI3K-Akt signaling pathway (hsa04151)
- JAK-STAT signaling pathway (hsa04630)
- Hematopoietic cell lineage (hsa04640)

Class
- Immunological agent
- DG01753  Colony stimulating factor
- DG01781  Granulocyte colony stimulating factor (G-CSF)

Classification
- Anatomical Therapeutic Chemical (ATC) classification > L ANTINEOPLASTIC AND IMMUNOMODULATING AGENTS > L03 IMMUNOSTIMULANTS > L03A IMMUNOSTIMULANTS > L03AA Colony stimulating factors > L03AA18 Efbemalenograstim alfa
- USP drug classification > Immunological Agents > Immunostimulants > Colony-stimulating Factors > Efbemalenograstim Alfa
- Drug groups > Immunological agent > DG01753  Colony stimulating factor > DG01781  Granulocyte colony stimulating factor (G-CSF)
- Drug classes > Immunological agent > DG01753  Colony stimulating factor
- Target-based classification of drugs > Cytokines and receptors > Cytokine receptors > CSF and other factor receptors > CSF3R (GCSFR, CD114)
- New drug approvals in the USA [br08319.html] > New molecular entities and new therapeutic biological products
- New drug approvals in Europe [br08329.html] > European public assessment reports (EPAR) authorised medicine
- New drug approvals in the USA, Europe and Japan [br08328.html] > Approval dates by FDA, EMA and PMDA

Comment
- Treatment to reduce the risk of febrile infection and neutropenia
- ATC code: L03AA18
- Product: D11986<US>

Cross-references
- CAS: 2200269-79-8
- PubChem: 497620399
